Pathway: biotin biosynthesis
Organism: Calditerrivibrio nitroreducens (strain DSM 19672 / NBRC 101217 / Yu37-1)

Class: Cofactor biosynthesis

Member: Malonyl-[acyl-carrier protein] O-methyltransferase, gene bioC (Calni_1049), UniProt E4TI44, EC 2.1.1.197
  malonyl-[ACP] + S-adenosyl-L-methionine = malonyl-[ACP] methyl ester + S-adenosyl-L-homocysteine [RHEA:17105]
  Function: Converts the free carboxyl group of a malonyl-thioester to its methyl ester by transfer of a methyl group from S-adenosyl-L-methionine (SAM). It allows to synthesize pimeloyl-ACP via the fatty acid synthetic pathway.
  Evidence for the pathway: by sequence model
